Organism: Homo sapiens

Complexes listed under this subunit:
tRNA-guanine transglycosylase complex: QTRT1, [this subunit] [ComplexPortal, PDB, hu.MAP; PMID 33658722, 14755292, 20354154; PDB:7nq4, PDB:8omr]

Subunit: QTRT2